Regulator: EPO (erythropoietin)
Species: Homo sapiens
Database: CollecTRI2
Regulator class: other regulator or complex
Content: signed links from curated resources and from text mining of abstracts (ExTRI2); counts in brackets are statements of an increase or a decrease

Activated targets (2):
- HBA1 (hemoglobin subunit alpha 1): SIGNOR (2 up, 0 down); PMID 9168989
- HBB (hemoglobin subunit beta): SIGNOR (2 up, 0 down); PMID 9168989

Repressed targets (1):
- HAMP (hepcidin antimicrobial peptide): GOA
